Automatic matches of the figure's words to Homo sapiens gene names (unchecked): PTCH1, SMO, GLI3, GLI2, SUFU, SPOP, GLI1

Caption: A model of mammalian Hh signaling. Sufu plays a pivotal role in controlling Gli protein levels. Sufu protects full-length Gli2 and Gli3 proteins from Spop-mediated ubiquitination and complete degradation by the proteasome. In this way, Sufu functions as an adaptor to preserve a pool of Gli2 and Gli3 that can be readily converted into Gli activators and repressors. This aspect of Hh signaling is evolutionarily conserved and independent of the primary cilium. In contrast, the primary cilium is required for generating Gli repressors via limited proteolysis in the absence of Hh signaling and converting full-length Gli proteins into activators through unknown mechanisms upon Hh pathway activation. These events occurs downstream from Smo, which translocates to the primary cilium when Hh ligand binds to Ptch1 and removes it from the cilium. How other Hh pathway components or ciliary proteins particulate in cilium-dependent and cilium-independent activity needs to be investigated further.
Paper: Cilium-independent regulation of Gli protein function by Sufu in Hedgehog signaling is evolutionarily conserved. Miao-Hsueh Chen, et al. Genes Dev. 2009 Aug 15;23(16):1910-1928. PMC2725943, Figure 7
Pathway figure: A model of mammalian Hh signaling
